4-hydroxy-L-proline(in) + Na(+)(in) = 4-hydroxy-L-proline(out) + Na(+)(out)
Rhea reaction RHEA:70023

Left side:
- 4-hydroxy-L-proline [4-hydroxy-L-proline zwitterion] (inside): CHEBI:58419; formula C5H9NO3, charge 0; SMILES O=C([O-])[C@@H]1CC(O)C[NH2+]1
- Na(+) [sodium(1+)] (inside): CHEBI:29101; formula Na, charge 1; SMILES [Na+]
Right side:
- 4-hydroxy-L-proline [4-hydroxy-L-proline zwitterion] (outside): CHEBI:58419; formula C5H9NO3, charge 0; SMILES O=C([O-])[C@@H]1CC(O)C[NH2+]1
- Na(+) [sodium(1+)] (outside): CHEBI:29101; formula Na, charge 1; SMILES [Na+]
Reaction SMILES (left to right): O=C([O-])[C@@H]1CC(O)C[NH2+]1.[Na+]>>O=C([O-])[C@@H]1CC(O)C[NH2+]1.[Na+]
Status: approved, transport across a membrane, chemically balanced.

Literature: PMID:14502423
